Relations of Homo sapiens ST8SIA3 in HumanCyc, through Pathway Commons
Pathway Commons derived these pairs by rule from the database's reactions. Any PMIDs belong to those reactions, and may not test the pair.

ST8SIA3 catalyses a step that follows the step catalysed by CMAS.
ST8SIA3 catalyses a step that precedes the step catalysed by CMPK1 [PMID 11912132]; CMPK2.
ST8SIA3 controls consumption of alpha-N-acetylneuraminyl-2,3-beta-D-galactosyl group.
ST8SIA3 controls production of N-acetyl-alpha-neuraminyl-(2->8)-N-acetyl-alpha-neuraminyl-(2->3)-beta-D-galactosyl group.